Relations of Homo sapiens GUK1 in HumanCyc, through Pathway Commons
These relations were computed from reaction records, so a cited paper may support only one of the underlying steps.

GUK1 catalyses a step that follows the step catalysed by C2orf49 [PMID 8663313, 21311021]; DDX1 [PMID 8663313, 21311021]; FAM98B [PMID 8663313, 21311021]; GMPR [PMID 8663313]; GMPR2 [PMID 8663313]; NUDT2 [PMID 8663313]; PDE10A [PMID 8663313, 8786098, 8884271, 9210593, 9419816, 9624146 and 11 more]; PDE11A [PMID 8663313, 8786098, 8884271, 9210593, 9419816, 9624146 and 11 more]; PDE6A [PMID 8663313, 8786098, 8884271, 9210593, 9419816, 9624146 and 11 more]; PDE6C [PMID 8663313, 8786098, 8884271, 9210593, 9419816, 9624146 and 11 more]; PDE9A [PMID 8663313]; RTCB [PMID 8663313, 21311021]; RTRAF [PMID 8663313, 21311021]; ZBTB8OS [PMID 8663313, 21311021].
GUK1 catalyses a step that precedes the step catalysed by ADPGK [PMID 8663313]; ATP5F1A [PMID 8663313, 12110673]; ATP5F1B [PMID 8663313, 12110673]; ATP5F1C [PMID 8663313, 12110673]; ATP5F1D [PMID 8663313, 12110673]; ATP5F1E [PMID 8663313, 12110673]; ATP5MC1 [PMID 8663313, 12110673]; ATP5MC2 [PMID 8663313, 12110673]; ATP5MC3 [PMID 8663313, 12110673]; ATP5ME [PMID 8663313, 12110673]; ATP5MF [PMID 8663313, 12110673]; ATP5MG [PMID 8663313, 12110673]; ATP5PB [PMID 8663313, 12110673]; ATP5PD [PMID 8663313, 12110673]; ATP5PF [PMID 8663313, 12110673]; ATP5PO [PMID 8663313, 12110673]; ATP6V0A1 [PMID 177353, 211390, 6248551, 8663313, 9572882, 9916796 and 5 more]; ATP6V0B [PMID 177353, 211390, 6248551, 8663313, 9572882, 9916796 and 5 more]; ATP6V0C [PMID 177353, 211390, 6248551, 8663313, 9572882, 9916796 and 5 more]; ATP6V0D1 [PMID 177353, 211390, 6248551, 8663313, 9572882, 9916796 and 5 more]; ATP6V0E1 [PMID 177353, 211390, 6248551, 8663313, 9572882, 9916796 and 5 more]; ATP6V1A [PMID 177353, 211390, 6248551, 8663313, 9572882, 9916796 and 5 more]; ATP6V1B2 [PMID 177353, 211390, 6248551, 8663313, 9572882, 9916796 and 5 more]; ATP6V1C1 [PMID 177353, 211390, 6248551, 8663313, 9572882, 9916796 and 5 more]; ATP6V1D [PMID 177353, 211390, 6248551, 8663313, 9572882, 9916796 and 5 more].
GUK1 catalyses a step that precedes the step catalysed by ATP6V1E1 [PMID 177353, 211390, 6248551, 8663313, 9572882, 9916796 and 5 more]; ATP6V1F [PMID 177353, 211390, 6248551, 8663313, 9572882, 9916796 and 5 more]; ATP6V1G1 [PMID 177353, 211390, 6248551, 8663313, 9572882, 9916796 and 5 more]; ATP6V1H [PMID 177353, 211390, 6248551, 8663313, 9572882, 9916796 and 5 more]; ATPAF1 [PMID 8663313, 12110673]; ATPAF2 [PMID 8663313, 12110673]; ENTPD1 [PMID 8529670, 8663313, 8955160]; ENTPD3 [PMID 8663313]; ENTPD8 [PMID 8663313]; MT-ATP6 [PMID 8663313, 12110673]; MT-ATP8 [PMID 8663313, 12110673]; PKLR [PMID 3126495, 8663313]; PKM [PMID 1854723, 8663313]; VPS9D1 [PMID 8663313, 12110673].